Reaction: NAD(P) (MNXM137) + 4beta-methylzymosterol-4alpha-carbaldehyde (MNXM739477) + 2 H2O (WATER) = NAD(P)H (MNXM162231) + O2 (MNXM735438) + 4alpha-hydroxymethyl-4beta-methylzymosterol (MNXM738830)
Not balanced or not checked.
Compounds:
- NAD(P) (MNXM137; metacycM:NAD-P-OR-NOP), C21H25N7O14P2*, charge -1, SMILES [*]O[C@@H]1[C@H](O)[C@@H](COP(=O)([O-])OP(=O)([O-])OC[C@H]2O[C@@H]([N+]3=CC=CC(C(N)=O)=C3)[C@H](O)[C@@H]2O)O[C@H]1N1C=NC2=C(N)N=CN=C21
- 4beta-methylzymosterol-4alpha-carbaldehyde (MNXM739477; chebi:87287), C29H46O2, charge 0, SMILES CC(C)=CCC[C@@H](C)[C@H]1CC[C@H]2C3=C(CC[C@]12C)[C@@]1(C)CC[C@H](O)[C@@](C)(C=O)[C@@H]1CC3
- H2O (WATER; mnx:WATER), H2O, charge 0, SMILES [H]O[H]
- NAD(P)H (MNXM162231; metacycM:NADH-P-OR-NOP), C21H26N7O14P2*, charge -2, SMILES [*]O[C@@H]1[C@H](O)[C@@H](COP(=O)([O-])OP(=O)([O-])OC[C@H]2O[C@@H](N3C=CCC(C(N)=O)=C3)[C@H](O)[C@@H]2O)O[C@H]1N1C=NC2=C1N=CN=C2N
- O2 (MNXM735438; chebi:15379), O2, charge 0, SMILES O=O
- 4alpha-hydroxymethyl-4beta-methylzymosterol (MNXM738830; chebi:87289), C29H48O2, charge 0, SMILES CC(C)=CCC[C@@H](C)[C@H]1CC[C@H]2C3=C(CC[C@]12C)[C@@]1(C)CC[C@H](O)[C@@](C)(CO)[C@@H]1CC3

The same reaction in each source database:
- ModelSEED: O2 + H+ + 4alpha-hydroxymethyl-4beta-methyl-5alpha-cholesta-8,24-dien-3beta-ol + NADH-P-OR-NOP = 2 H2O + 4alpha-formyl-4beta-methyl-5alpha-cholesta-8,24-dien-3beta-ol + NAD-P-OR-NOP

Names: RXN66-311.c; RXN66-311.e; RXN66-311.r
EC numbers: 1.14.13.72 (Transferred entry: 1.14.18.9)
Source identifiers: ModelSEED rxn26908, ModelSEED rxn26911, ModelSEED rxn26914
MetaNetX MNXR177923
